One subsystem of Curated model of A. baumannii ATCC 19606 (BioModels MODEL2406250008), a genome-scale metabolic model of Acinetobacter baumannii ATCC 19606 = CIP 70.34 = JCM 6841: 1 reaction and 1 gene.

1. glycine synthase, EC 1.4.4.2, 1.8.1.4, 2.1.2.10
   NAD+ + Glycine + Tetrahydrofolate ⇌ NADH + CO2 + Ammonia + H+ + 5,10-Methylenetetrahydrofolate  (cytoplasm)
   Genes: PROKKA_03126

Subsystem: Glyoxylate and dicarboxylate metabolism; rn01110 Biosynthesis of secondary metabolites; rn01200 Carbon metabolism